Pathway: S-adenosyl-L-methionine biosynthesis
Organism: Streptococcus agalactiae serotype Ia (strain ATCC 27591 / A909 / CDC SS700)

Class: Amino-acid biosynthesis

Sub-pathway: S-adenosyl-L-methionine from L-methionine
Step 1 of 1: S-adenosylmethionine synthase, gene metK (SAK_0954), UniProt Q3K1M7, EC 2.5.1.6
  L-methionine + ATP + H2O = S-adenosyl-L-methionine + phosphate + diphosphate [RHEA:21080]
  Cofactors: Mg(2+), K(+)
  Location: Cytoplasm
  Function: Catalyzes the formation of S-adenosylmethionine (AdoMet) from methionine and ATP. The overall synthetic reaction is composed of two sequential steps, AdoMet formation and the subsequent tripolyphosphate hydrolysis which occurs prior to release of AdoMet from the enzyme.
  Evidence for the pathway: by sequence model
